A KEGG ortholog group

[Pathways]
* Ribosome (map03010)

[Functional classification]
* KEGG Orthology (KO) > Brite Hierarchies > Protein families: genetic information processing > Ribosome
* Ribosome > Ribosomal proteins > Mitochondria/ Chloroplast > Small subunit
* Ribosome > Ribosomal proteins > Bacteria > Small subunit
* Ribosome > Ribosomal proteins > Archaea > Small subunit
* Ribosomal proteins [br01610.html] > Ribosomal proteins in prokaryotes and eukaryotes

Name of this ortholog: small subunit ribosomal protein S11
KEGG ortholog K02948
Symbol: RP-S11, MRPS11, rpsK

[Genes in model organisms]
* Homo sapiens (human): MRPS11
* Mus musculus (house mouse): Mrps11
* Drosophila melanogaster (fruit fly): mRpS11
* Caenorhabditis elegans (nematode): mrps-11
* Saccharomyces cerevisiae (budding yeast): MRPS18
* Arabidopsis thaliana (thale cress): rps11
* Escherichia coli K-12 MG1655: rpsK
* Bacillus subtilis subsp. subtilis 168: rpsK
* Rattus norvegicus (rat): Mrps11
* Danio rerio (zebrafish): mrps11
* Schizosaccharomyces pombe (fission yeast): mrps18
* Oryza sativa japonica (Japanese rice): rps11, 4325316, 4332994
* Mycobacterium tuberculosis H37Rv: rpsK
* Pseudomonas aeruginosa PAO1: rpsK
* Synechocystis sp. PCC 6803: rps11

[Cross-references]
* COG: COG0100
* GO: 0005763 0022627

[References]
* Arnold RJ and Reilly JP. Observation of Escherichia coli ribosomal proteins and their posttranslational modifications by mass spectrometry. Anal Biochem 269:105-12 (1999) doi:10.1006/abio.1998.3077
